CAMK2B: pathway-derived functional interactions
Reactome functional interaction network. Organism: Homo sapiens.

- CAMK2B acts on [activation, catalysis] STAT1.
- CAMK2B acts on [activation, same complex, same reaction, shared input] CALM3.
- CAMK2B acts on [activation, same complex, shared input] CAMK2G.
- CAMK2B acts on [activation] ATP2A1, ATP2A2, ATP2A3, MAP2K3, MAP2K6.
- CAMK2B acts on [catalysis, same complex, shared input] DLG1, DLG4.
- CAMK2B acts on [catalysis] AKAP5, CACNG2, CACNG3, CACNG4, CACNG8, EPB41L1, HRAS, HSF1, IFNGR2, KRAS, MDM2, MYO6, NRAS.
- CAMK2B acts on and is acted on by [activation, catalysis] GRIA1, GRIA2, GRIA3, GRIA4, IFNG, IFNGR1, JAK1, JAK2.
- CAMK2B acts on and is inhibited (-) by [activation, inhibition] SLN.
- CAMK2B inhibits (-) [inhibition] SCN1B, SCN5A.
- CAMK2B inhibits (-) and is acted on by [activation, inhibition] FGF11, FGF12, FGF13, FGF14, RANGRF.
- CAMK2B is acted on by [catalysis] PPM1F, SRC.
- CAMK2B is functionally linked, without direction, to [same complex, shared input] ACTN2, CAMK2A, CAMK2D, DLG2, DLG3, GRIN1, GRIN2A, GRIN2B, LRRC7, MAP3K5, NEFL, RASGRF1, RASGRF2.
- CAMK2B is functionally linked, without direction, to [same reaction] SRI.
- CAMK2B is inhibited by (-) [inhibition] ERBB4, NRG1, PLN.